Dinitrochlorobenzene
organism not stated, Comparative Toxicogenomics Database, MeSH D004137

Dinitrochlorobenzene results in increased expression of protein:
- CCR7 (PMID 17636246)

Interactions in context:
- Dinitrochlorobenzene promotes the reaction [TNF protein results in increased expression of CCR7 protein] (PMID 17636246)
- TNF protein promotes the reaction [Dinitrochlorobenzene results in increased expression of CCR7 protein] (PMID 17636246)
- Dinitrochlorobenzene inhibits the reaction [TNF protein results in increased expression of CD40 protein] (PMID 17636246)
- Dinitrochlorobenzene inhibits the reaction [TNF protein results in increased expression of CD83 protein] (PMID 17636246)
- Dinitrochlorobenzene promotes the reaction [TNF protein results in increased expression of CD86 protein] (PMID 17636246)
- TNF protein promotes the reaction [Dinitrochlorobenzene results in increased expression of CD86 protein] (PMID 17636246)
- Dinitrochlorobenzene inhibits the reaction [TNF protein results in increased degradation of NFKBIA protein] (PMID 17636246)

Effects on cell and tissue processes:
- [Dinitrochlorobenzene binds to Peptides] which results in increased positive regulation of inflammatory response (PMID 28389280)
